Organism: Homo sapiens
Type: enzyme
EC: 2.3.3.10
Location: Mitochondrion
General function: Involved in hydroxymethylglutaryl-CoA synthase activity
Specific function: This enzyme condenses acetyl-CoA with acetoacetyl-CoA to form HMG-CoA, which is the substrate for HMG-CoA reductase.
Domains: HMG_CoA_synt_C (PF08540), HMG_CoA_synt_N (PF01154)

Reactions
reaction R01978 (experimental data)

Pathways
(R)-mevalonate biosynthesis; 2-Methyl-3-Hydroxybutryl CoA Dehydrogenase Deficiency (SMP00137); 3-Hydroxy-3-Methylglutaryl-CoA Lyase Deficiency (SMP00138); 3-hydroxyisobutyric acid dehydrogenase deficiency (SMP00521); 3-hydroxyisobutyric aciduria (SMP00522); 3-Methylcrotonyl Coa Carboxylase Deficiency Type I (SMP00237); 3-Methylglutaconic Aciduria Type I (SMP00139); 3-Methylglutaconic Aciduria Type III (SMP00140); 3-Methylglutaconic Aciduria Type IV (SMP00141); Beta-Ketothiolase Deficiency (SMP00173); Butanoate metabolism (map00650); Butyrate Metabolism (SMP00073); Isobutyryl-coa dehydrogenase deficiency (SMP00523); Isovaleric acidemia (SMP00524); Isovaleric Aciduria (SMP00238); Ketone Body Metabolism (SMP00071); Maple Syrup Urine Disease (SMP00199); Methylmalonate Semialdehyde Dehydrogenase Deficiency (SMP00384); Methylmalonic Aciduria (SMP00200); PPAR signaling pathway (map03320); Propionic Acidemia (SMP00236); Succinyl CoA: 3-ketoacid CoA transferase deficiency (SMP00569); Synthesis and degradation of ketone bodies (map00072); Terpenoid backbone biosynthesis (map00900); Valine, leucine and isoleucine degradation (map00280); Valine, leucine and isoleucine degradation (map00280)

Associated metabolites
7-Dehydrocholesterol (PMID 9548596); Acetyl-CoA; 3-Hydroxy-3-methylglutaryl-CoA; Coenzyme A; Acetoacetyl-CoA; Water; HMG-CoA

Gene Ontology
Biological process: adipose tissue development; liver development; response to drug; response to ethanol; response to nutrient; response to starvation; cellular response to insulin stimulus; cellular lipid metabolic process; brain development; cellular response to lipopolysaccharide; kidney development; lung development; midgut development; response to cAMP; cellular response to amino acid stimulus; response to growth hormone stimulus; response to metal ion; ketone body biosynthetic process; response to glucagon stimulus; cholesterol biosynthetic process; isoprenoid biosynthetic process; response to testosterone stimulus; cellular response to fatty acid; cellular response to glucocorticoid stimulus; multicellular organismal response to stress; response to linoleic acid; response to monosaccharide stimulus; response to prostaglandin F stimulus; response to temperature stimulus; response to triglyceride
Cellular component: mitochondrial inner membrane; mitochondrial matrix
Function: catalytic activity; transferase activity; transferase activity, transferring acyl groups; transferase activity, transferring acyl groups, acyl groups converted into alkyl on transfer; hydroxymethylglutaryl-coa synthase activity
Molecular function: hydroxymethylglutaryl-CoA synthase activity
Process: metabolic process; primary metabolic process; lipid metabolic process; cellular lipid metabolic process; isoprenoid metabolic process; isoprenoid biosynthetic process

References
PMID 15489334, PMID 16710414, PMID 7893153, PMID 9305755, PMID 7851882, PMID 16940161, PMID 11479731, PMID 11228257, PMID 12647205

Protein: Hydroxymethylglutaryl-CoA synthase, mitochondrial (gene HMGCS2, UniProt P54868, HMDBP00040, locus 1p13-p12); also called 3-hydroxy-3-methylglutaryl coenzyme A synthase, HMG-CoA synthase